Reaction: 2,4-diamino-6-nitrotoluene = 2,4-diamino-6-hydroxylaminotoluene
Not balanced or not checked.
Compounds:
- 2,4-diamino-6-nitrotoluene (MNXM2914; chebi:19342), C7H9N3O2, charge 0, SMILES CC1=C([N+](=O)[O-])C=C(N)C=C1N
- 2,4-diamino-6-hydroxylaminotoluene (MNXM6678; chebi:19341), C7H11N3O, charge 0, SMILES CC1=C(NO)C=C(N)C=C1N

The same reaction in each source database:
- KEGG: 2,4-Diamino-6-nitrotoluene <=> 2,4-Diamino-6-hydroxylaminotoluene
- ModelSEED: 2,4-Diamino-6-nitrotoluene = 2,4-Diamino-6-hydroxylaminotoluene

Names: R08034; hydrogenase (acceptor); pyruvate synthase; anaerobic carbon-monoxide dehydrogenase
EC numbers: 1.12.99.6 (hydrogenase (acceptor)); 1.2.7.1 (pyruvate synthase); 1.2.7.4 (anaerobic carbon-monoxide dehydrogenase); 1.2.99.2 (Transferred entry: 1.2.7.4)
Source identifiers: KEGG R08034, ModelSEED rxn07824
MetaNetX MNXR111616
